Organism: Shewanella putrefaciens (strain CN-32 / ATCC BAA-453)

Sub-pathway: N-formimidoyl-L-glutamate from L-histidine
Step 2 of 3: Urocanate hydratase, gene hutU (Sputcn32_0079), UniProt A4Y1I2, EC 4.2.1.49
  4-imidazolone-5-propanoate = trans-urocanate + H2O [RHEA:13101]
  Cofactors: NAD(+)
  Location: Cytoplasm
  Function: Catalyzes the conversion of urocanate to 4-imidazolone-5-propionate.
  Evidence for the pathway: by sequence model
Step 3 of 3: Imidazolonepropionase, gene hutI (Sputcn32_0077), UniProt A4Y1I0, EC 3.5.2.7
  4-imidazolone-5-propanoate + H2O = N-formimidoyl-L-glutamate [RHEA:23660]
  Cofactors: Zn(2+), Fe(3+)
  Location: Cytoplasm
  Evidence for the pathway: by sequence model

Pathway: L-histidine degradation into L-glutamate (amino-acid degradation) in Shewanella putrefaciens (strain CN-32 / ATCC BAA-453).
